Organism: Saccharomyces cerevisiae S288C
Source: YHTP2008, clusters from affinity purification and mass spectrometry

Subunits:
1. FYV8
2. RGD1

Complex: High-throughput cluster 281